urate conversion to allantoin III (MetaCyc pathway; reactions matched in BKMS-react)

1. urate + reduced two electron carrier + dioxygen = (S)-5-hydroxyisourate + oxidized electron carrier + H2O
   enzyme:  (EC 1.14.99)
   note: natural substrates, generic
   ids: MetaCyc RXN-18354
2. (S)-5-hydroxyisourate + H2O = (S)-2-oxo-4-hydroxy-4-carboxy-5-ureidoimidazoline + H+
   enzyme: hydroxyisourate hydrolase (EC 3.5.2.17) [Mus musculus Urah; Escherichia coli K-12 hiuH; Arabidopsis thaliana TTL; Bacillus subtilis subsp. subtilis str. 168 pucM]
   note: natural substrates
   ids: MetaCyc 3.5.2.17-RXN
3. H+ + (S)-2-oxo-4-hydroxy-4-carboxy-5-ureidoimidazoline = (S)-(+)-allantoin + CO2
   enzyme: 2-oxo-4-hydroxy-4-carboxy-5-ureidoimidazoline decarboxylase (EC 4.1.1.97) [Homo sapiens URAD; Mus musculus Urad; Arabidopsis thaliana TTL; Bacillus subtilis subsp. subtilis str. 168 pucL]
   note: natural substrates
   ids: MetaCyc RXN-6201
Gene names in square brackets are Swiss-Prot proteins with that EC number.